CTBP1 (C-terminal binding protein 1)
Signalling relations curated in SPIKE. Organism: Homo sapiens.

- Member of: HIC1/CTBP (complex); CTBP-CTIP-BRCA1 (complex); CTBP (family)
- Upstream: ATM regulates (effect not stated) CTBP1 by phosphorylation [Matsuoka 2007, PMID 17525332]
- Upstream: PAK1 activates (+) CTBP1 by phosphorylation [Liberali 2008, PMID 18354494]
- Upstream: HIPK2 inhibits (-) CTBP1 by phosphorylation [Bitomsky 2009, PMID 19788416]
- Upstream: MAPK8 inhibits (-) CTBP1 by dephosphorylation [Bitomsky 2009, PMID 19788416]
- Downstream: CTBP1 inhibits (-) ELK3 by physical interaction [Buchwalter 2004, PMID 14693367]
- Downstream: CTBP1 inhibits (-) TCF7L2 by physical interaction. TCF4 is one of the synonimes for TCF7L2!! [Valenta 2003, PMID 12711682]
- Interacts with: TGIF1 (IP) [PMID 10995736, 16713569]; ZEB1 [PMID 10359772]; HDAC9 (IP) [PMID 16713569]; KLF4 (IP) [PMID 19751731]; KMT2A [PMID 12829790]; IKZF1 (IP) [PMID 16713569]; CTBP2 (IP) [PMID 16713569]; BRCA1 (IP) [PMID 16713569]; APC (IP) [PMID 15525529]; MECOM (IP) [PMID 16713569]; ELK3 (IP) [PMID 16713569]; NRIP1 (IP) [PMID 16713569]; LMO4 (IP) [PMID 16713569]; RB1 (IP) [PMID 16713569]; RBBP8 (IP) [PMID 9535825, 11313276, 16713569]; IKZF4 (IP) [PMID 16713569]; HDAC2 (IP) [PMID 16713569]; HDAC1 (IP) [PMID 16713569]; HTT (IP) [PMID 16713569]; FOXP1 [PMID 14701752]; ZFPM2 (IP) [PMID 16713569]